Regulon: speF regulon
Organism: Mesorhizobium sp. BNC1
Source: RegPrecise 3
Regulator type: RNA regulatory element
Size: 1 genes in 1 operons
Method: comparative genomics reconstruction; positions are relative to the first gene's start codon
Biological process: Ornithine degradation
Regulator family: RF00518
Regulog: speF - Rhizobiales

Regulated operons:
Operon speF
  Element: TTGCCCAAAGTCGCA... at -426 (score 257)
  speF (Meso_2715): Ornithine decarboxylase (EC 4.1.1.17) / Arginine decarboxylase (EC 4.1.1.19)
